# hsa-miR-216a-5p

Organism: Homo sapiens
Source: miRTarBase
Content: experimentally tested microRNA to target interactions; genes are those of the organism named

Repressed targets with strong evidence (11):
- CBL (Cbl proto-oncogene): Luciferase reporter assay, qRT-PCR, Western blot (site AAACAAACACAUAGGUGAGAUUU, AAACAAACACAUAGGACACUAAU); PMID 26206089
- AQP4 (aquaporin 4): Luciferase reporter assay, qRT-PCR, Western blotting (site AUAAGGGCACCUAUUGAGAUUC); PMID 33817241
- SMAD7 (SMAD family member 7): Luciferase reporter assay (site uccugaaaaaaaaccugagauuu); PMID 23471579
- JAK2 (Janus kinase 2): Luciferase reporter assay, qRT-PCR, Western blot; PMID 26149212
- CDC42 (cell division cycle 42): Immunohistochemistry, Luciferase reporter assay, Western blot (site tacagtttgttaatgctctctagt); PMID 21149267
- CD44 (CD44 molecule (IN blood group)): Immunohistochemistry, Luciferase reporter assay, Western blot (site GGGCATTGCTTTCCACTGAGGTTG); PMID 21149267
- TLR4 (toll like receptor 4): Luciferase reporter assay, Western blotting, Microarray, Immunofluorescence, qRT-PCR, ELISA; PMID 32019561
- PTEN (phosphatase and tensin homolog): Luciferase reporter assay, Western blot; Luciferase reporter assay (site cacagaaauuuucaauuugagauuc, cauagaaauuuucaauuugcaacuc); Luciferase reporter assay, Western blot, Other, qrt-pcr; PMID 20216554, 23471579, 33415108, 19543271
- CEMIP (cell migration inducing hyaluronidase 1): Immunohistochemistry, Luciferase reporter assay, qRT-PCR, Western blot; PMID 28213952
- BECN1 (beclin 1): Luciferase reporter assay, qRT-PCR, Western blot; PMID 24481443
- HNF4A (hepatocyte nuclear factor 4 alpha): Luciferase reporter assay (site CUAAGGGCCACAUCCCACUGCCA, CCUCCCUAUUAACCUAGAGAUUG); PMID 23298640

Tested and not found to be a functional target (1):
- SIRT1 (sirtuin 1): Luciferase reporter assay, Western blot; PMID 19786632

Weak evidence from HITS-CLIP, PMID 19536157 (15):
- BICD2 (BICD cargo adaptor 2)
- LIPG (lipase G, endothelial type)
- GPBP1 (GC-rich promoter binding protein 1)
- SNX20 (sorting nexin 20)
- OTUD3 (OTU deubiquitinase 3)
- CCDC59 (coiled-coil domain containing 59)
- LMTK2 (lemur tail kinase 2)
- MCM8 (minichromosome maintenance 8 homologous recombination repair factor)
- ACOX1 (acyl-CoA oxidase 1)
- SDAD1 (SDA1 domain containing 1)
- PRPF38A (pre-mRNA processing factor 38A)
- COQ7 (coenzyme Q7, hydroxylase)
- INCENP (inner centromere protein)
- KRTAP6-1 (keratin associated protein 6-1)
- ESCO1 (establishment of sister chromatid cohesion N-acetyltransferase 1)

Weak evidence from HITS-CLIP, PMID 21572407 (2):
DNAJB13, XPO5

Weak evidence from HITS-CLIP, PMID 23313552 (9):
AS3MT, C3, GNG12, IER3IP1, MITF, PLCXD1, PSMB9, QPCTL, RNASEH2B

Weak evidence from HITS-CLIP, PMID 23824327 (74):
- ELOVL4 (ELOVL fatty acid elongase 4)
- ZNF638 (zinc finger protein 638)
- AKR7A2 (aldo-keto reductase family 7 member A2)
- L2HGDH (L-2-hydroxyglutarate dehydrogenase)
- JRKL (JRK like)
- NOM1 (nucleolar protein with MIF4G domain 1)
- WWC1 (WW and C2 domain containing 1)
- SEMA5A (semaphorin 5A)
- SEPSECS (Sep (O-phosphoserine) tRNA:Sec (selenocysteine) tRNA synthase)
- SRSF7 (serine and arginine rich splicing factor 7)
- ZNF324B (zinc finger protein 324B)
- FAM117B (family with sequence similarity 117 member B)
- POGLUT3 (protein O-glucosyltransferase 3)
- TRIM65 (tripartite motif containing 65)
- GP2 (glycoprotein 2)
- UGT2B28 (UDP glucuronosyltransferase family 2 member B28)
- CENPM (centromere protein M)
- SORD (sorbitol dehydrogenase)
- SLU7 (spliceosome associated SLU7)
- ZNF793 (zinc finger protein 793)
- AFG2A (AAA ATPase AFG2A)
- BPTF (bromodomain PHD finger transcription factor)
- SLC19A3 (solute carrier family 19 member 3)
- ODR4 (odr-4 GPCR localization factor homolog)
- KDM2B (lysine demethylase 2B)
- SYNPO2L (synaptopodin 2 like)
- MTA3 (metastasis associated 1 family member 3)
- SMU1 (SMU1 DNA replication regulator and spliceosomal factor)
- PDCD11 (programmed cell death 11)
- CTCFL (CCCTC-binding factor like)
- TMEM178B (transmembrane protein 178B)
- HOXB5 (homeobox B5)
- RAD51L3-RFFL (RAD51L3-RFFL readthrough)
- DFFA (DNA fragmentation factor subunit alpha)
- BET1L (Bet1 golgi vesicular membrane trafficking protein like)
- ARSK (arylsulfatase family member K)
- PHF21A (PHD finger protein 21A)
- AGAP9 (ArfGAP with GTPase domain, ankyrin repeat and PH domain 9)
- RFFL (ring finger and FYVE like domain containing E3 ubiquitin protein ligase)
- IL23R (interleukin 23 receptor)
- MRNIP (MRN complex interacting protein)
- STEEP1 (STING1 ER exit protein 1)
- MED28 (mediator complex subunit 28)
- PLA2G12A (phospholipase A2 group XIIA)
- A2ML1 (alpha-2-macroglobulin like 1)
- ALG1 (ALG1 chitobiosyldiphosphodolichol beta-mannosyltransferase)
- NNT (nicotinamide nucleotide transhydrogenase)
- MRPL17 (mitochondrial ribosomal protein L17)
- UBXN2A (UBX domain protein 2A)
- ATP5F1A (ATP synthase F1 subunit alpha)
- GDE1 (glycerophosphodiester phosphodiesterase 1)
- INO80 (INO80 complex ATPase subunit)
- ADM2 (adrenomedullin 2)
- CAPN7 (calpain 7)
- MTO1 (mitochondrial tRNA translation optimization 1)
- ERVMER34-1 (endogenous retrovirus group MER34 member 1, envelope)
- PAX3 (paired box 3)
- ZBTB7A (zinc finger and BTB domain containing 7A)
- NLK (nemo like kinase)
- RNF19B (ring finger protein 19B)
- ZNF551 (zinc finger protein 551)
- APAF1 (apoptotic peptidase activating factor 1)
- GRIN2A (glutamate ionotropic receptor NMDA type subunit 2A)
- IMP4 (IMP U3 small nucleolar ribonucleoprotein 4)
- ATF7IP (activating transcription factor 7 interacting protein)
- TMEM168 (transmembrane protein 168)
- FAM229B (family with sequence similarity 229 member B)
- PDP2 (pyruvate dehydrogenase phosphatase catalytic subunit 2)
- RPS15A (ribosomal protein S15a)
- SP4 (Sp4 transcription factor)
- PAK4 (p21 (RAC1) activated kinase 4)
- FAM20B (FAM20B glycosaminoglycan xylosylkinase)
- PPM1L (protein phosphatase, Mg2+/Mn2+ dependent 1L)
- CLK4 (CDC like kinase 4)

Weak evidence from HITS-CLIP, PMID 27418678 (4):
- SMIM7 (small integral membrane protein 7)
- SNAP47 (synaptosome associated protein 47)
- SYAP1 (synapse associated protein 1)
- VSTM4 (V-set and transmembrane domain containing 4)

Weak evidence from PAR-CLIP, PMID 20371350 (4):
TUBB2A, KLHL15, PHAX, SEC23B

Weak evidence from PAR-CLIP, PMID 21572407 (6):
ACTB, NKAPD1, TGFBR2, MAPRE2, ZNF254, LAMC1

Weak evidence from PAR-CLIP, PMID 22012620 (10):
C6orf132, CNNM2, DROSHA, FADS6, GABPB1, PAK1, PSAPL1, SDR16C5, TAFA3, ZNF486

Weak evidence from PAR-CLIP, PMID 22291592 (2):
- OXGR1 (oxoglutarate receptor 1)
- POLR1F (RNA polymerase I subunit F)

Weak evidence from PAR-CLIP, PMID 23446348 (4):
PSD3, CD84, METAP2, MON1B

Weak evidence from PAR-CLIP, PMID 23592263 (9):
- BEX3 (brain expressed X-linked 3)
- CALR (calreticulin)
- CPS1 (carbamoyl-phosphate synthase 1)
- MYLIP (myosin regulatory light chain interacting protein)
- NACC1 (nucleus accumbens associated 1)
- PEDS1 (plasmanylethanolamine desaturase 1)
- PEDS1-UBE2V1 (PEDS1-UBE2V1 readthrough)
- TECPR2 (tectonin beta-propeller repeat containing 2)
- UBE2V1 (ubiquitin conjugating enzyme E2 V1)

Weak evidence from PAR-CLIP, PMID 24398324 (1):
CDK4

Weak evidence from PAR-CLIP, PMID 27292025 (12):
- GTPBP10 (GTP binding protein 10)
- MLXIP (MLX interacting protein)
- PDCD4 (programmed cell death 4)
- ARHGEF26 (Rho guanine nucleotide exchange factor 26)
- DCAF16 (DDB1 and CUL4 associated factor 16)
- TARS2 (threonyl-tRNA synthetase 2, mitochondrial)
- PPP2CA (protein phosphatase 2 catalytic subunit alpha)
- SIGLEC6 (sialic acid binding Ig like lectin 6)
- SIGLEC9 (sialic acid binding Ig like lectin 9)
- GTF3C6 (general transcription factor IIIC subunit 6)
- MSRB1 (methionine sulfoxide reductase B1)
- BORCS7 (BLOC-1 related complex subunit 7)

Weak evidence from qRT-PCR, PMID 34101338 (1):
- ITGA5 (integrin subunit alpha 5)
